Bromodeoxyuridine
Mus musculus, Comparative Toxicogenomics Database, MeSH D001973

Bromodeoxyuridine results in increased expression of mRNA:
- Elovl6, Fam47e, Hmgcr, Msmo1, Nmrk1, Sqle (PMID 24910943)

Bromodeoxyuridine results in decreased expression of mRNA:
- Atoh8, Snord3b1, Trib3 (PMID 24910943)

Interactions in context:
- [Bromodeoxyuridine co-treated with furan] affects the expression of ARHGEF26 mRNA (PMID 24910943)
- [Bromodeoxyuridine co-treated with furan] results in increased expression of BAX mRNA (PMID 24910943)
- [Bromodeoxyuridine co-treated with furan] results in increased expression of BIRC5 mRNA (PMID 24910943)
- [Bromodeoxyuridine co-treated with furan] results in increased expression of CDKN1A mRNA (PMID 24910943)
- [Bromodeoxyuridine co-treated with furan] affects the expression of CES2B mRNA (PMID 24910943)
- [Bromodeoxyuridine co-treated with furan] affects the expression of CES2C mRNA (PMID 24910943)
- [Bromodeoxyuridine co-treated with furan] affects the expression of DNASE1 mRNA (PMID 24910943)
- [Bromodeoxyuridine co-treated with furan] results in increased expression of DUSP6 mRNA (PMID 24910943)
- [Bromodeoxyuridine co-treated with furan] results in increased expression of DUSP8 mRNA (PMID 24910943)
- [Bromodeoxyuridine co-treated with furan] results in increased expression of GCLC mRNA (PMID 24910943)
- [Bromodeoxyuridine co-treated with furan] results in increased expression of GDF15 mRNA (PMID 24910943)
- [Bromodeoxyuridine co-treated with furan] results in increased expression of GSTA1 mRNA (PMID 24910943)
- [Bromodeoxyuridine co-treated with furan] affects the expression of HMGCR mRNA (PMID 24910943)
- [Bromodeoxyuridine co-treated with furan] results in increased expression of HMOX1 mRNA (PMID 24910943)
- HMOX1 protein affects the abundance of Bromodeoxyuridine (PMID 17401437)
- [Bromodeoxyuridine co-treated with furan] results in increased expression of JUN mRNA (PMID 24910943)
- [Bromodeoxyuridine co-treated with furan] affects the expression of KEG1 mRNA (PMID 24910943)
- [Bromodeoxyuridine co-treated with furan] affects the expression of MOGAT2 mRNA (PMID 24910943)
- [Bromodeoxyuridine co-treated with furan] results in increased expression of MYC mRNA (PMID 24910943)
- [Bromodeoxyuridine co-treated with furan] results in increased expression of NQO1 mRNA (PMID 24910943)
- [Bromodeoxyuridine co-treated with furan] affects the expression of P2RY1 mRNA (PMID 24910943)
- PAX3 gene polymorphism results in increased susceptibility to Bromodeoxyuridine (PMID 3902948)
- [Bromodeoxyuridine co-treated with furan] affects the expression of SCGB1C1 mRNA (PMID 24910943)
- [Bromodeoxyuridine co-treated with furan] affects the expression of SLC17A8 mRNA (PMID 24910943)
- [Bromodeoxyuridine co-treated with furan] results in increased expression of SRXN1 mRNA (PMID 24910943)
- [Bromodeoxyuridine co-treated with furan] results in increased expression of STMN1 mRNA (PMID 24910943)
- [Bromodeoxyuridine co-treated with furan] results in increased expression of TNFRSF10B mRNA (PMID 24910943)
- [Bromodeoxyuridine co-treated with furan] results in increased expression of TNFRSF12A mRNA (PMID 24910943)
- [Bromodeoxyuridine co-treated with furan] results in increased expression of TUBB2A mRNA (PMID 24910943)
- [Bromodeoxyuridine co-treated with furan] results in increased expression of TXNRD1 mRNA (PMID 24910943)
- VSNL1 protein results in decreased susceptibility to Bromodeoxyuridine (PMID 20419170)

Effects on cell and tissue processes:
- Bromodeoxyuridine results in decreased cell population proliferation, in Embryonic Stem Cells (PMID 19442486)
- Bromodeoxyuridine results in increased positive regulation of cell death, in Embryonic Stem Cells, Cells, Cultured (PMID 25786529)
- Bromodeoxyuridine results in decreased positive regulation of stem cell differentiation, in Embryonic Stem Cells, Cells, Cultured (PMID 25786529)
